an adenosine in tRNA + S-adenosyl-L-methionine = an N(1)-methyladenosine in tRNA + S-adenosyl-L-homocysteine + H(+)
Rhea reaction RHEA:49132

Left side:
- an adenosine in tRNA: GENERIC:10242; reactive part AMP residue (CHEBI:74411)
- S-adenosyl-L-methionine [S-adenosyl-L-methionine zwitterion]: CHEBI:59789; formula C15H23N6O5S, charge 1; SMILES C[S+](CC[C@H]([NH3+])C(=O)[O-])C[C@H]1O[C@@H](n2cnc3c(N)ncnc32)[C@H](O)[C@@H]1O
Right side:
- an N(1)-methyladenosine in tRNA: GENERIC:12312; reactive part N(1)-methyladenosine 5'-phosphate residue (CHEBI:74491)
- S-adenosyl-L-homocysteine [S-adenosyl-L-homocysteine zwitterion]: CHEBI:57856; formula C14H20N6O5S, charge 0; SMILES Nc1ncnc2c1ncn2[C@@H]1O[C@H](CSCC[C@H]([NH3+])C(=O)[O-])[C@@H](O)[C@H]1O
- H(+) [hydron]: CHEBI:15378; formula H, charge 1; SMILES [H+]
Reaction SMILES (left to right): *O[C@H]1[C@@H](O)[C@H](N2C=NC3=C2N=CN=C3N)O[C@@H]1COP(*)(=O)[O-].C[S+](CC[C@H]([NH3+])C(=O)[O-])C[C@H]1O[C@@H](N2C=NC3=C2N=CN=C3N)[C@H](O)[C@@H]1O>>*O[C@H]1[C@@H](O)[C@H](N2C=NC3=C2N=CN(C)C3=N)O[C@@H]1COP(*)(=O)[O-].NC1=NC=NC2=C1N=CN2[C@@H]1O[C@H](CSCC[C@H]([NH3+])C(=O)[O-])[C@@H](O)[C@H]1O.[H+]
Status: approved, chemically balanced.
General form of 3 reaction(s):
- adenosine(22) in tRNA + S-adenosyl-L-methionine = N(1)-methyladenosine(22) in tRNA + S-adenosyl-L-homocysteine + H(+) (RHEA:43144)
- adenosine(9) in tRNA + S-adenosyl-L-methionine = N(1)-methyladenosine(9) in tRNA + S-adenosyl-L-homocysteine + H(+) (RHEA:43148)
- adenosine(58) in tRNA + S-adenosyl-L-methionine = N(1)-methyladenosine(58) in tRNA + S-adenosyl-L-homocysteine + H(+) (RHEA:43152)
